MNXR182473: alcohol oxidase

Reaction: H2O2 (MNXM732620) + triacontanal (MNXM87693) = O2 (MNXM735438) + triacontan-1-ol (MNXM87692)
Mass and charge balanced.

The same reaction in each source database:
- ModelSEED rxn37775 (alcohol oxidase; ALCOHOL-OXIDASE-RXN.c.metaexp.CPD-7877_CPD-7888; alcohol:oxygen oxidoreductase; ethanol oxidase): O2 + 1-Triacontanol = H2O2 + triacontanal
